Relations of Homo sapiens MIR488 in Comparative Toxicogenomics Database, through Pathway Commons

MIR488 is affected by 2,3,7,8-tetrachlorodibenzodioxine [PMID 29704546]; CH-223191 [PMID 29704546]; paclitaxel [PMID 35134991]; taurocholic acid [PMID 28851649].